5-Glutamyl-D-glutamyl-peptide (cpd12429) in ModelSEED biochemistry

formula C10H14N3O6R, charge -2, mass 273.0

Formed in:
- L-Glutamine + D-Glutamyl-peptide <=> NH3 + H+ + 5-Glutamyl-D-glutamyl-peptide (rxn06554, EC 2.3.2.1)
- D-Glutamine + D-Glutamyl-peptide <=> NH3 + H+ + 5-Glutamyl-D-glutamyl-peptide (rxn06555, EC 2.3.2.1)